# Ras-like without CAAX 1
KEGG ortholog K07832
Symbol: RIT1

[Diseases]
Noonan syndrome and related disorders (H00523)
Noonan syndrome (H01738)

[Functional classification]
KEGG Orthology (KO) > Brite Hierarchies > Protein families: signaling and cellular processes > GTP-binding proteins
GTP-binding proteins > Small (monomeric) G-proteins > Ras Family > Rit

[Genes in model organisms]
Homo sapiens (human): RIT1
Mus musculus (house mouse): Rit1
Rattus norvegicus (rat): Rit1
Danio rerio (zebrafish): rit1

[References]
Lee CH et al. Rin, a neuron-specific and calmodulin-binding small G-protein, and Rit define a novel subfamily of ras proteins. J Neurosci 16:6784-94 (1996) PMID:8824319
